MNXR160782: Phosphatidylinositol 3-phosphatase (16:0/16:1(9Z))

Reaction: Phosphatidylinositol(16:0/16:1(9Z)) + phosphate = 1-Phosphatidyl-1D-myo-inositol 3-phosphate(16:0/16:1(9Z)) + H2O
Not balanced or not checked.
Compounds:
- Phosphatidylinositol(16:0/16:1(9Z)) (MNXM1093609; biggM:pail1601619Z)
- phosphate (MNXM9; chebi:43474), HO4P, charge -2, SMILES [H]OP(=O)([O-])[O-]
- 1-Phosphatidyl-1D-myo-inositol 3-phosphate(16:0/16:1(9Z)) (MNXM1093629; biggM:pail3p1601619Z)
- H2O (WATER; mnx:WATER), H2O, charge 0, SMILES [H]O[H]

The same reaction in each source database:
- BiGG PIP3P_PALM_HDE_c (Phosphatidylinositol 3-phosphatase (16:0/16:1(9Z))): Phosphate + Phosphatidylinositol(16:0/16:1(9Z)) = H2O H2O + 1-Phosphatidyl-1D-myo-inositol 3-phosphate(16:0/16:1(9Z))
